CellML model: Strieter_1992_NaK

Publication: PMID 10894785

This is the CellML description of the Weinstein 2000 quantitative model of AE1 (Cl/HCO3 exchanger)
renal ion transport kidney medullary collecting duct

Component concentrations
  values: V = -150 mV, Na_int = 10 mM, Na_ext = 0.001 mM, K_int = 0.001 mM, K_ext = 50 mM
  d(Na_int)/dtime = 1
Component fluxes
  values: J_NaK_max = 0.0108 umol per s per cm2